Proposed biosynthetic pathway for hispidin
Microbial Pigments: Major Groups and Industrial Applications. João Vitor de Oliveira Barreto, et al. Microorganisms. 2023 Dec;11(12). PMC10745774, F16

Proposed biosynthetic pathway for hispidin. Phe = phenylamine; HispS = hispidin synthase [123,125]
